Pathway: selenocysteinyl-tRNA(Sec) biosynthesis
Organism: Clostridium botulinum (strain Eklund 17B / Type B)

Class: Aminoacyl-tRNA biosynthesis

Sub-pathway: L-seryl-tRNA(Sec) from L-serine and tRNA(Sec)
Step 1 of 1: Serine--tRNA ligase, gene serS (CLL_A0018), UniProt B2THC5, EC 6.1.1.11
  tRNA(Ser) + L-serine + ATP = L-seryl-tRNA(Ser) + AMP + diphosphate + H(+) [RHEA:12292]
  tRNA(Sec) + L-serine + ATP = L-seryl-tRNA(Sec) + AMP + diphosphate + H(+) [RHEA:42580]
  Location: Cytoplasm
  Evidence for the pathway: by sequence model
